Text mining of the figure suggests these Homo sapiens genes: APC, CTNNB1, LEP

Caption: Canonical WNT/β-catenin signaling and inhibitors. (A) WNT—off state: In the absence of WNT ligands, the destruction complex (containing Axin, APC, WTX, GSK3 and CKI) promotes N-terminal phosphorylation of β-catenin. This leads to ubiquitin-mediated proteasomal degradation of β-catenin and keeps intracellular levels low. Meanwhile, TCF/LEF type transcription factors recruit Groucho and histone deacetylases to repress WNT target genes. (B) WNT—on state: once WNT ligands bind to FZ/LRP6 co-receptors, the cytoplasmic tail of LRP6 is phosphorylated, the β-catenin destruction complex is inhibited through recruitment of its components to the FZ/LRP/DVL complex. Consequently, β-catenin accumulates intracellularly, translocates to the nucleus, and displaces Groucho from TCF/LEF. This interaction promotes the transcription of WNT target genes. Inhibitors of the WNT/β-catenin pathway (depicted in red) are shown and include: 1) agents targeting WNTs: antibodies against WNTs; soluble WNT receptors; proteins acting like WNT inhibitory proteins (WIF) and secreted frizzled related proteins (SFRPs); 2) FZ receptor antibody; 3) LRP inhibitors, acting like the members of the Dickkopf (DKK) family; 4) compounds targeting the PDZ domain of Dishevelled (DVL), responsible of DVL/FZ interaction and signal transduction; 5) molecules which stabilize the Axin protein; 6) molecules that inhibit Porcupine (Porc), an enzyme essential for WNT lipidation and secretion; 7) β-catenin/TCF and β-catenin/CPB interaction antagonists
Paper: Is Wilms tumor a candidate neoplasia for treatment with WNT/β-catenin pathway modulators? – A report from the Renal Tumors Biology-driven drug development workshop. Daniela Perotti, et al. Mol Cancer Ther. ;12(12):10.1158/1535-7163.MCT-13-0335. PMC3858246, Figure 1
Pathway figure: Canonical WNT/Beta-catenin signaling and inhibitors
